Tomatidine (cpd07712) in ModelSEED biochemistry

formula C27H46NO2, charge 1, mass 415.0; SMILES C[C@H]1CC[C@]2([NH2+]C1)O[C@H]1C[C@H]3[C@@H]4CC[C@H]5C[C@@H](O)CC[C@]5(C)[C@H]4CC[C@]3(C)[C@H]1[C@@H]2C; InChIKey XYNPYHXGMWJBLV-VXPJTDKGSA-O

KEGG C10826; MetaCyc CPD-17697; ChEBI 166999

Formed in:
- 26-Hydroxycholesterol <=> Tomatidine (rxn12150)
- H2O + Tomatine <=> Tomatidine + lycotetraose (rxn59424)
- H2O + tomatidine galactoside <=> beta D-Galactose + Tomatidine (rxn60060)
Consumed in:
- UDP-glucose + Tomatidine <=> UDP + H+ + tomatidine 3-O-beta-D-glucopyranoside (rxn56065)
- NADP + Tomatidine <=> NADPH + H+ + tomatid-3-one (rxn59889)
- Tomatidine + UDP-D-galactopyranose <=> UDP + H+ + tomatidine galactoside (rxn60660)